Enzyme: 4,4'-diapophytoene synthase
EC 2.5.1.96
Class: Transferases > Transferring alkyl or aryl groups, other than methyl groups > Transferring alkyl or aryl groups, other than methyl groups (only sub-subclass identified to date)
Systematic name: farnesyl-diphosphate:farnesyl-diphosphate farnesyltransferase (15-cis-4,4'-diapophytoene-forming)
Also called: dehydrosqualene synthase; DAP synthase; C30 carotene synthase; CrtM

[Reaction]
2 (2E,6E)-farnesyl diphosphate = 15-cis-4,4'-diapophytoene + 2 diphosphate (overall reaction)
(1a) 2 (2E,6E)-farnesyl diphosphate = diphosphate + presqualene diphosphate
(1b) presqualene diphosphate = 15-cis-4,4'-diapophytoene + diphosphate

[Reactions in KEGG]
2 trans,trans-Farnesyl diphosphate <=> Diphosphate + Presqualene diphosphate (R00702)
2 trans,trans-Farnesyl diphosphate <=> 4,4'-Diapophytoene + 2 Diphosphate (R07652)
Presqualene diphosphate <=> 4,4'-Diapophytoene + Diphosphate (R09793)

[Substrates]
(2E,6E)-farnesyl diphosphate; presqualene diphosphate

[Products]
15-cis-4,4'-diapophytoene; diphosphate; presqualene diphosphate

[Pathways]
Carotenoid biosynthesis (map00906)
Metabolic pathways (map01100)
Biosynthesis of secondary metabolites (map01110)

[Comment]
Requires Mn2+. Typical of Staphylococcus aureus and some other bacteria such as Heliobacillus sp.

[Orthologs]
4,4'-diapophytoene synthase (crtM, K10208)

[History]
EC 2.5.1.96 created 2011

[References]
Umeno D et al. Evolution of the C30 carotenoid synthase CrtM for function in a C40 pathway. J Bacteriol 184:6690-9 (2002) PMID:12426357
Pelz A et al. Structure and biosynthesis of staphyloxanthin from Staphylococcus aureus. J Biol Chem 280:32493-8 (2005) PMID:16020541
Ku B et al. Preparation, characterization, and optimization of an in vitro C30 carotenoid pathway. Appl Environ Microbiol 71:6578-83 (2005) PMID:16269684
Liu CI et al. A cholesterol biosynthesis inhibitor blocks Staphylococcus aureus virulence. Science 319:1391-4 (2008) PMID:18276850
